Pathway figure: Targeting MicroRNAs in Cancer: Rationale, Strategies and Challenges
Paper: PMC3904431
Text mining of the figure suggests these Homo sapiens genes: DNMT1, HDAC4, SP1, DNMT3A, KIT, CDK6, PDCD4, CDC42, MCL1, BCL2, MMP2, HOXA1, HOXD10, PTEN, CEBPB, SOX4
